1,2-bis(2-aminophenoxy)ethane-N,N,N',N'-tetraacetic acid
Sus scrofa, Comparative Toxicogenomics Database, MeSH C025603

Interactions in context:
- 1,2-bis(2-aminophenoxy)ethane-N,N,N',N'-tetraacetic acid inhibits the reaction [Adenosine Triphosphate promotes the reaction [calyculin A results in increased phosphorylation of MYL9 protein]] (PMID 10942722)
- [Calcium co-treated with 1,2-bis(2-aminophenoxy)ethane-N,N,N',N'-tetraacetic acid] results in decreased phosphorylation of MYL9 protein (PMID 10942722)
